Ruta metabólica (PW124205)

Organism: Homo sapiens
Category: Metabolic

Proteins:
Ubiquinone biosynthesis O-methyltransferase, mitochondrial

Genes in the diagram:
COQ3

Compounds and other labels in the diagram:
S-Adenosylhomocysteine; S-Adenosylmethionine; ubiquinone